4,4',5,5',6,6'-hexahydroxydiphenate = ellagic acid + 2 H2O
Rhea reaction RHEA:86031

Left side:
- 4,4',5,5',6,6'-hexahydroxydiphenate: CHEBI:234445; formula C14H8O10, charge -2; SMILES O=C([O-])c1cc(O)c(O)c(O)c1-c1c(C(=O)[O-])cc(O)c(O)c1O
Right side:
- ellagic acid [ellagic acid(2−)]: CHEBI:235343; formula C14H4O8, charge -2; SMILES O=c1oc2c(O)c([O-])cc3c(=O)oc4c(O)c([O-])cc1c4c23
- 2 x H2O [water]: CHEBI:15377; formula H2O, charge 0; SMILES O
Reaction SMILES (left to right): O=C([O-])C1=C(C2=C(C(=O)[O-])C=C(O)C(O)=C2O)C(O)=C(O)C(O)=C1>>O=C1OC2=C(O)C([O-])=CC3=C2C2=C1C=C([O-])C(O)=C2OC3=O.[H]O[H].[H]O[H]
Status: approved, chemically balanced.
Cross-references: MetaCyc RXN-16520; KEGG R13525
Comment: This reaction can occur spontaneously. RHEA:86031 part of RHEA:86027

Literature: PMID:26915983, PMID:33542933, PMID:34320742
